Orsellinyl-ArmB (cpd36491) in ModelSEED biochemistry

formula C22H32N3O11PR2S, charge 0; SMILES *[NH2+][C@@H](COP(=O)([O-])OCC(C)(C)[C@@H](O)C(=O)NCCC(=O)NCCSC(=O)c1c(C)cc(O)cc1O)C(*)=O

MetaCyc Orsellinyl-ArmB

Consumed in:
- H2O + Orsellinyl-ArmB <=> H+ + Orsellinate + ACP (rxn46859)
- 1,4,5-trihydroxy-delta2,3-protoilludene + Orsellinyl-ArmB <=> ACP + melleolide F (rxn47355)